EC 1.14.14.1: unspecific monooxygenase (BRENDA) (part 2 of 7)
Inhibitors (-) in Homo sapiens: ketoconazole [Kolrep 2016, Lavado 2014]; sorafenib [Nair 2021]; sorafenib N-oxide (both sorafenib and sorafenib N-oxide interacts with active site residues in CYP2C8, but four additional major hydrogen and halogen bonding interactions are identified between sorafenib N-oxide and amino acids in the B-B' loop region and helixes F' and I of the the catalytic region) [Nair 2021]; erdafitinib (fibroblast growth factor receptor inhibitor, irreversible covalent mechanism-based inhibitor of both isoforms CYP3A4 and CYP3A5; fibroblast growth factor receptor inhibitor, irreversible covalent mechanism-based inhibitor of both isoforms CYP3A4 and CYP3A5) [Tang 2021]
Ki in Homo sapiens: 0.004 mM for erdafitinib (substrate rivaroxaban, pH 7.4, 37°C) [Tang 2021]; 0.01 mM for erdafitinib (substrate rivaroxaban, pH 7.4, 37°C) [Tang 2021]
IC50 in Homo sapiens: 0.00043 mM for formestane (P450 19A1) [Wright 2009]; 0.001 mM for anastrozole (P450 19A1) [Wright 2009]; 0.014 mM for sorafenib N-oxide (pH 7.4, 37°C) [Nair 2021]; 0.036 mM for sorafenib (pH 7.4, 37°C) [Nair 2021]; 0.04 mM for sorafenib N-oxide (pH 7.4, 37°C) [Nair 2021]; 0.051 mM for sorafenib (pH 7.4, 37°C) [Nair 2021]
KM in Homo sapiens: 0.0016 mM for fenthion (desulfuration by recombinant human CYPs to fenthion-oxon) [Leoni 2008]; 0.0022 mM for fenthion (sulfoxidation to fenthion-sulfoxide) [Leoni 2008]; 0.0024 mM for fenthion (CYP2C19, desulfuration by recombinant human CYPs to fenthion-oxon) [Leoni 2008]; 0.0024 mM for fenthion (CYP2C19, at pH 7.4 and 37°C) [Leoni 2008]; 0.0027 mM for fenthion (desulfuration by recombinant human CYPs to fenthion-oxon) [Leoni 2008]; 0.0044 mM for fenthion (CYP2C19, sulfoxidation to fenthion-sulfoxide) [Leoni 2008]; 0.0044 mM for fenthion (CYP2C19, at pH 7.4 and 37°C) [Leoni 2008]; 0.006 mM for fenthion (CYP2C9, sulfoxidation to fenthion-sulfoxide) [Leoni 2008]; 0.006 mM for fenthion (CYP2C9, at pH 7.4 and 37°C) [Leoni 2008]; 0.008 mM for fenthion (CYP1A1, sulfoxidation to fenthion-sulfoxide) [Leoni 2008]; 0.008 mM for fenthion (CYP1A1, at pH 7.4 and 37°C) [Leoni 2008]; 0.01 mM for fenthion (sulfoxidation to fenthion-sulfoxide) [Leoni 2008]; 0.012 mM for fenthion (CYP2C9, desulfuration by recombinant human CYPs to fenthion-oxon) [Leoni 2008]; 0.012 mM for fenthion (CYP2C9, at pH 7.4 and 37°C) [Leoni 2008]; 0.018 mM for fenthion-sulfoxide (CYP2C19) [Leoni 2008]; 0.089 mM for fenthion (CYP3A4, desulfuration by recombinant human CYPs to fenthion-oxon) [Leoni 2008]; 0.089 mM for fenthion (CYP3A4, at pH 7.4 and 37°C) [Leoni 2008]; 0.131 mM for fenthion (CYP3A4, sulfoxidation to fenthion-sulfoxide) [Leoni 2008]; 0.131 mM for fenthion (CYP3A4, at pH 7.4 and 37°C) [Leoni 2008]; 0.055 mM for (1R)-cis-permethrin (product 3-(4'-hydroxyphenoxy)-benzyl alcohol, pH 7.4,37°C) [Lavado 2014]; 0.057 mM for (1S)-cis-permethrin (product 3-(4'-hydroxyphenoxy)-benzyl alcohol, pH 7.4,37°C) [Lavado 2014]; 0.061 mM for (1R)-cis-permethrin (product 3-phenoxybenzyl alcohol, pH 7.4,37°C) [Lavado 2014]; 0.063 mM for (1S)-cis-permethrin (product 3-phenoxybenzyl alcohol, pH 7.4,37°C) [Lavado 2014]; 0.101 mM for (1S)-trans-permethrin (product 3-phenoxybenzyl alcohol, pH 7.4,37°C) [Lavado 2014]; 0.106 mM for (1S)-trans-permethrin (product 3-(4'-hydroxyphenoxy)-benzyl alcohol, pH 7.4,37°C) [Lavado 2014]; 0.115 mM for (1R)-trans-permethrin (product 3-(4'-hydroxyphenoxy)-benzyl alcohol, pH 7.4,37°C) [Lavado 2014]; 0.131 mM for (1R)-trans-permethrin (product 3-phenoxybenzyl alcohol, pH 7.4,37°C) [Lavado 2014]; 0.0001 mM for 7-ethoxyresorufin (complex POR-CYP1A1, pH 7.5, 37°C) [Connick 2021]; 0.0012 mM for 7-ethoxyresorufin (complex POR-CYP1A1, presence of heme oxygenase, pH 7.5, 37°C) [Connick 2021]
Function in Homo sapiens: physiological function (Y459H and V492E mutant POR alleles severely hinder the CYP1A2-mediated bioactivation of the three pro-carcinogens 2-aminoanthracene, 4-(methylnitrosamino)-1-(3-pyridyl)-1-butanone and 2-amino-3-methylimidazo(4,5-f)quinoline) [Kranendonk 2008]; physiological function (CYP2E1 and sulfotransferase SULT1A1 activate an endogenous cellular molecule or a medium component to become mutagenic) [Liu 2010a]; physiological function (P450 1B1 is able to activate a broad spectrum of chemical carcinogens, including polycyclic hydrocarbons and heterocyclic and aromatic amines) [Wright 2009]; physiological function (differences in the activity of both CYP3A4 and CYP3A5 in Koreans, Swedes and Tanzanians. Both 4beta-hydroxycholesterol and quinine/3-hydroxyquinine metabolic ratio show a higher CYP3A activity in women than in men) [Diczfalusy 2008]; metabolism (cytochrome P450-dependent metabolism of omega-6 polyunsaturated fatty acids, overview) [Nayeem 2010]; loss of CYP3A4 activity may result in increased risk of drug toxicities and adverse drug reactions in patients with NADPH-P450 reductase mutations [Flueck 2010]; metabolism (metabolism of okadaic acid to oxygenated metabolites correlates with detoxification which is mainly catalyzed by human CYP3A4 and CYP3A5. Human isoform CYP1A2 seems to activate okadaic acid into cytotoxic intermediates) [Kolrep 2016]; metabolism (metabolism of okadaic acid to oxygenated metabolites correlates with detoxification which is mainly catalyzed by human CYP3A4 and CYP3A5. The coincubation of okadaic acid with human CYP3A4 results in an increase in HepG2 cell viability. Human isoform CYP1A2 seems to activate okadaic acid into cytotoxic intermediates) [Kolrep 2016]; metabolism (metabolism of okadaic acid to oxygenated metabolites correlates with detoxification which is mainly catalyzed by human CYP3A4 and CYP3A5. The okadaic acid toxicity is enhanced in the presence of human CYP1A2) [Kolrep 2016]; physiological function (in transgenic mice with altered cytochrome P450 lipid biosynthetic pathways in a mouse model of laser-induced choroidal neovascularization, overexpression of the human monooxygenase CYP2C8 or genetic ablation or inhibition of the soluble epoxide hydrolase enzyme leads to increased levels of epoxydocosapentaenoic acids and epoxyeicosatetraenoic acids with attenuated choroidal neovascularization development) [Hasegawa 2017]; physiological function (heme oxygenase HO-1 and CYP1A1 form a stable complex that is further stabilized in the presence of NADPH-cytochrome P450 reductase POR. The POR-CYP1A1 complex is readily disrupted by the addition of HO-1. CYP1A1 also is able to affect the POR-HO-1 complex. The interaction between CYP1A1 and HO-1 affects function, the presence of CYP1A1 inhibits HO-1-mediated bilirubin formation by increasing the Km of POR-HO-1 without affecting the Vmax. HO-1 inhibits CYP1A1-mediated 7-ethoxyresorufin dealkylation by increasing the Km of POR-CYP1A1) [Connick 2021]
Function in Homo sapiens: metabolism (upon binding NADPH-cytochrome P450 oxidoreductase CPR, the interaction between CYP1A1 and the membrane becomes weaker, as the CYP1A1-FMN domain interface area increases. The CYP1A1 catalytic domain reorients in the membrane. This reorientation affects ligand access and egress pathways between the active site and the membrane. CPR rearranges in the membrane and undergoes a large conformational change from the open to the semi-open form, which enables the formation of an additional interface between the distal side of CYP1A1 and the CPR NADP domain) [Mukherjee 2021]
Expression in Homo sapiens: down-regulated (in hepatocyte cultures, treatment with 0.05 mM Andrographis paniculata extract results in a slight decrease of CYP1A2 (30%) enzymatic activities) [Pekthong 2009]; down-regulated (in hepatocyte cultures, treatment with 0.05 mM Andrographis paniculata extract results in a slight decrease of CYP2E1 (20%) enzymatic activities, whereas CYP2C9- and CYP3A4-dependent monooxygenase activities are significantly decreased by 40% and 60%, respectively. Andrographolide causes a 30% decrease in CYP2C9- and CYP3A4-dependent monooxygenase activities, which is not significant) [Pekthong 2009]; up-regulated (beta-naphthoflavone (0.05 mM) causes a 9fold increase in CYP1A2-dependent activity and a 25fold increase in CYP1A2 mRNA expression in hepatocyte microsomes) [Pekthong 2009]; up-regulated (dexamethasone (0.05 mM) and rifampicin (0.01 mM) increase CYP3A4 mRNA expression by a mean of 14fold in hepatocytes) [Pekthong 2009]; up-regulated (V79-hCYP2E1-hSULT1A1 cells contain a higher level of hCYP2E1 protein than the parental V79-hCYP2E1 line (by a factor of 34)) [Liu 2010a]; down-regulated (resveratrol inhibits dioxin-induced expression of CYP1A1, CYP1A2 and CYP1B1 by directly or indirectly inhibiting the recruitment of the transcription factors aryl hydrocarbon receptor and aryl hydrocarbon nuclear translocator to the xenobiotic response elements of the corresponding genes) [Beedanagari 2009]; up-regulated (0.0001 mM dioxin treatment for 24, 48, and 72 h induces CYP1A1, CYP1A2 and CYP1B1 mRNA levels) [Beedanagari 2009]; down-regulated (mutations in NADPH-P450 reductase, identified in patients with disordered steroidogenesis/Antley-Bixler syndrome, reduce CYP3A4 activity. NADPH-P450 reductase mutants Y181D, A457H, Y459H, V492E and R616X loose more than 99% of CYP3A4 activity, while NADPH-P450 reductase mutations A287P, C569Y and V608F loose 60-85% activity) [Flueck 2010]
Localisation in Homo sapiens: endoplasmic reticulum (the majority of human P450s are targeted to the endoplasmic reticulum by a leader sequence that forms a transmembrane helix that anchors microsomal P450s to the cytoplasmic surface of the endoplasmic reticulum) [Johnson 2005]; microsome (P450s generally exhibit membrane targeting sequences that precede the catalytic domain) [Johnson 2005]; microsome [Cashman 2005, Ito 2006, Pekthong 2009, Wright 2009, Leoni 2008, Nayeem 2010, Platt 2010, Kobayashi 2000, Nair 2021]; microsome (membrane-bound) [Gorinova 2005]; endoplasmic reticulum [Pachecka 2008]; mitochondrial inner membrane (CYP24A1 and CYP27A1) [Pachecka 2008]; membrane [Mukherjee 2021]
Source tissue in Homo sapiens: kidney (especially in proximal tubule, lower expression in the preglomerular microvessel, glomerulus and thick ascending limb) [Ito 2006]; liver [Ito 2006, Kranendonk 2008, Wright 2009, Leoni 2008, Nayeem 2010, Flueck 2010, Kobayashi 2000, Nair 2021]; isozyme tissue-specific expression analysis, regulation by PPAR [Ito 2006]; renal cortex [Ito 2006]; hepatocyte [Pachecka 2008, Pekthong 2009]; blood [Diczfalusy 2008]; Hep-G2 cell (CYP1A1 and CYP1A2) [Beedanagari 2009]; MCF-7 cell (CYP1A1, CYP1A2 and CYP1B1) [Beedanagari 2009]; kidney [Nayeem 2010]
Variants in Homo sapiens: genetic variations, substantial effects of single nucleotide polymorphisms, e.g. CYP2D6 and CYP2C19 SNPs show large e.ects on metabolism of debrisoquine and (S)-mephenytoin, respectively, overview [Cashman 2005]
Subunits in Homo sapiens: x * 52000, SDS-PAGE [Hirose 2005]; secondary and tertiary structures of CYPs, a short hydrophilic linker region between the transmembrane domain and the catalytic domain which begins with the proline rich sequence motif, overview, function-structure relationship [Johnson 2005]; structure-function relationship [Cashman 2005]; x * 50000-52000, CYP4A isoforms, SDS-PAGE [Ito 2006]
Molecular weight in Homo sapiens: 52000 Da (x * 52000, SDS-PAGE) [Hirose 2005]
pH optimum in Homo sapiens: 7.4 (inactive at pH 8.49.4) [Cashman 2005]; 7.4 (assay at) [Platt 2010]
Temperature optimum in Homo sapiens: 37 °C (assay at) [Platt 2010]
Thermal stability in Homo sapiens: 50 °C (in absence of NADPH, the enzyme retains about 85% of the CYP functional activity) [Cashman 2005]
Cloning in Homo sapiens: expression analysis of human CYPS, overvuew, expression in Escherichia coli without the N-terminal leader sequence [Johnson 2005]; expression of recombinant human P4502B6 and yeast reductase fused enzyme in transgenic tobacco plants, integration into the tobacco genome, functional expression of CYP1A1 and CYP1A1-yeast reductase fused enzyme in transgenic potato plants, genetic transformation is mediated by Agrobacterium tumefaciens [Gorinova 2005]; coexpression of CYP1A2 with the Y459H and V492E mutant POR alleles in tBTC1A2_POR cell-models [Kranendonk 2008]; V79-hCYP2E1 (constructed by transfection of CYP2E1-expressing vector pSV together with vector pSV2neo containing a G418-selective marker into V79-Mz cells) and SULT1A1 expression vector introduced into this cell line [Liu 2010a]; recombinant cDNA P450s coexpressed with cytochrome P450 reductase in insect cell microsomes [Wright 2009]; microsomes derived from baculovirus infected insect cells expressing CYP1A2 [Tam 2009]; microsomes derived from baculovirus infected insect cells expressing CYP2B6 [Tam 2009]; microsomes derived from baculovirus infected insect cells expressing CYP2C8 [Tam 2009]; microsomes derived from baculovirus infected insect cells expressing CYP2C9, CYP2C19, CYP2E1, CYP3A4, or CYP19 [Tam 2009]; microsomes derived from baculovirus infected insect cells expressing CYP2D6 [Tam 2009]; microsomes derived from baculovirus infected insect cells expressing CYP3A5 [Tam 2009]; microsomes derived from baculovirus infected insect cells expressing CYP3A7 [Tam 2009]; baculovirus-infected insect cells expressing single c-DNA-derived CYPs [Leoni 2008]; recombinant expression in Escherichia coli [Flueck 2010]; expression in V79 Chinese hamster fibroblasts and Hep-G2 cells, coexpression with N(O)-acetyltransferase or sulfotransferase 1A1-1 [Platt 2010]; expression in HepG2 cells [Kolrep 2016]; overexpression in Pichia pastoris. RAD52 overexpression in Pichia pastoris CYP2D6-hCPR leads to twofold enhanced 1'-hydroxy bufuralol formation after cultivation and induction at pH 6, while shifting cultivation and induction to pH 8 is similarly effective. The beneficial effects are largely additive yielding in about 3fold more bufuralol hydroxylation in Pichia pastoris CYP2D6-hCPR-RAD52 than in the initial strain and condition [Wriessnegger 2016]
Purification in Homo sapiens: partially by microsome preparation [Ito 2006]; recombinant enzyme from Escherichia coli by anion exchange chromatography and gel filtration to homogeneity [Flueck 2010]
Application in Homo sapiens: agriculture (enzyme expressed in Oryza sativa results in high tolerance to herbicides mefenacet, pyributicarb, amiprofos-methyl, trifluralin, pendimethalin, norflurazon, chlorotoluron and five chloroacetamides) [Hirose 2005]; biotechnology (most Cree anti-diabetic plant ethanolic extracts have the potential to affect CYP2C- and 3A4-mediated metabolism, and have the potential to affect the bioavailability and pharmacokinetics of conventional and traditional medicines during concomitant use, thus there is a potential risk of interactions if these traditional medicines are used with conventional therapeutic products, but several extracts may also have the potential to pharmacoenhance the activity of some medicines) [Tam 2009]; medicine (plasma concentration of 4beta-hydroxycholesterol may be used as an endogenous marker of CYP3A activity. Concentration of 4beta-hydroxycholesterol increases with the number of active CYP3A5 alleles in Koreans, Swedes and Tanzanians) [Diczfalusy 2008]; medicine (in transgenic mice with altered cytochrome P450 lipid biosynthetic pathways in a mouse model of laser-induced choroidal neovascularization, overexpression of the human monooxygenase CYP2C8 or genetic ablation or inhibition of the soluble epoxide hydrolase enzyme leads to increased levels of epoxydocosapentaenoic acids and epoxyeicosatetraenoic acids with attenuated choroidal neovascularization development. The molecules work in part through their ability to regulate the expression of key leukocyte adhesion molecules, on both leukocytes and endothelial cells, thereby mediating leukocyte recruitment) [Hasegawa 2017]; medicine (during degradation of permethrins, potential dispositional differences may occur with permethrin enantiomers. Cleavage of pyrethroid esters leads to detoxification of the acute neurological effects, but formation of the benzyl alcohol and hydroxylated metabolite may lead to estrogenic responses) [Lavado 2014]
Names used in Homo sapiens: CYP2B6 [Hirose 2005, Tam 2009, Leoni 2008]; Cyp [Johnson 2005, Cashman 2005, Gorinova 2005]; CYP2A6 [Johnson 2005, Leoni 2008]; CYP2C8 [Johnson 2005, Tam 2009, Leoni 2008, Hasegawa 2017, Nair 2021]; CYP2C9 [Johnson 2005, Pekthong 2009, Tam 2009, Leoni 2008, Nair 2021]; CYP3A4 [Johnson 2005, Cashman 2005, Pekthong 2009, Tam 2009, Leoni 2008, Flueck 2010, Kolrep 2016, Lavado 2014, Tang 2021]; cytochrome P450 monooxygenase 2A6 [Johnson 2005]; cytochrome P450 monooxygenase 2C8 [Johnson 2005]; cytochrome P450 monooxygenase 2C9 [Johnson 2005]; cytochrome P450 monooxygenase 3A4 [Johnson 2005]; nicotine oxidase (CYP2A6) [Johnson 2005]; P450 [Johnson 2005]; cytochrome P450 monooxygenase [Cashman 2005, Gorinova 2005, Pachecka 2008, Leoni 2008]; CYP4 [Ito 2006]; CYP4A [Ito 2006]; CYP4F [Ito 2006]; cytochrome P-450 4 enzyme [Ito 2006]; CYP1A2 [Kranendonk 2008, Pekthong 2009, Tam 2009, Leoni 2008, Platt 2010, Kolrep 2016]; cytochrome P450 oxidoreductase [Kranendonk 2008]; CYP monooxygenase [Pachecka 2008]; CYP24A1 [Pachecka 2008]; CYP27A1 [Pachecka 2008]; CYP5A1 [Pachecka 2008]; CYP8A1 [Pachecka 2008]; CYP2E1 [Pekthong 2009, Liu 2010a, Tam 2009, Leoni 2008]; aromatase [Wright 2009]; P450 19A1 [Wright 2009]; P450 1A1 [Wright 2009]; P450 1A2 [Wright 2009]; P450 1B1 [Wright 2009]; P450 2A6 [Wright 2009]; P450 2B6 [Wright 2009]; P450 2C19 [Wright 2009]; P450 2C9 [Wright 2009]; P450 2D6 [Wright 2009]; P450 2E1 [Wright 2009]; P450 2J2 [Wright 2009]; P450 3A4 [Wright 2009]; P450 4A11 [Wright 2009]; P450 4F2 [Wright 2009]; CYP19 [Tam 2009]; CYP2C19 [Tam 2009, Leoni 2008]; CYP2D6 [Tam 2009, Leoni 2008]; CYP3A5 [Tam 2009, Diczfalusy 2008, Kolrep 2016, Tang 2021]; CYP3A7 [Tam 2009]; FMO3 [Tam 2009]; monooxygenase 3 [Tam 2009]; CYP1A1 [Leoni 2008, Beedanagari 2009, Connick 2021, Mukherjee 2021]; CYP1B1 [Beedanagari 2009]; AA omega-hydroxylase [Nayeem 2010]; cytochrome P450 3A4 [Flueck 2010]; cytochrome P450-dependent monooxygenase 1A2 [Platt 2010]; N-demethylase [Kobayashi 2000]; O-demethylase [Kobayashi 2000]; sertraline N-demethylase [Kobayashi 2000]; CP2D6 [Wriessnegger 2016]

Protein in Priestia megaterium: studied in [Oliver 1997, Sevrioukova 1999, Eiben 2006]; cyp102A1 (P14779) [Roccatano 2006, Panicco 2008, Chen 2010, Roiban 2014, Tosstorff 2014]; cyp102A1 (P14779) (expression in Escherichia coli BL21 (DE3) using the pET281 expression system) [Branco 2008]; cyp102A1 (P14779) (bifunctional cytochrome P450/NADPH-P450 reductase, cf. EC 1.6.2.4) [Valikhani 2018]
Natural substrates and products in Priestia megaterium: indane + [reduced NADPH-hemoprotein reductase] + O2 -> (S)-3-hydroxy-indane + [oxidized NADPH-hemoprotein reductase] + H2O [Roiban 2014]; tetralin + [reduced NADPH-hemoprotein reductase] + O2 -> (S)-4-hydroxy-tetralin + [oxidized NADPH-hemoprotein reductase] + H2O [Roiban 2014]
Substrates and products in Priestia megaterium: enzyme catalyses hydroxylation in the omega-1, omega-2 and omega-3 positions and/or epoxidation of medium- and long-chain fatty acids [Oliver 1997]; self-sufficient fatty acid monooxygenase [Sevrioukova 1999]; beta-ionone + [reduced NADPH-hemoprotein reductase] + O2 -> 4-hydroxy-beta-ionone + [oxidized NADPH-hemoprotein reductase] + H2O [Eiben 2006]; cytochrome c + NADH + H+ + O2 <=> ? [Eiben 2006]; cytochrome c + O2 + NADH <=> ? [Eiben 2006]; activity involves cytochrome c reduction, CYP102A1 hydroxylates and epoxidizes middle to long chain saturated, unsaturated and branched fatty acids at subterminal positions, an engineered CYP102A1 heme domain which utilizes H2O2 as electron donor [Eiben 2006]; styrene + O2 + H2O2 -> (R)-styrene oxide + (S)-styrene oxide + H2O (engineered CYP102A1 heme domain which utilizes H2O2 as electron donor instead of NADPH) [Eiben 2006]; styrene + O2 + NAD(P)H -> (R)-styrene oxide + (S)-styrene oxide + H2O + NAD(P)+ (product: enantioselective styrene oxidation with different CYP102A1 mutants, 25% S-isomer for the wild-type enzyme, 58% S-isomer for mutant A74E/F87V/P386S, 49% R-isomer for mutant F87A, 65% R-isomer for mutant A74G/F87V/L188Q, and 92% R-isomer for mutant F87G) [Eiben 2006]; (-)-alpha-pinene + [reduced NADPH-hemoprotein reductase] + O2 mutant A74G/F87G/L188Q; products: myrtenol + [oxidized NADPH-hemoprotein reductase] + H2O mutant A74G/F87G/L188Q, 13% pinene oxide, 77% verbenol, 10% myrtenol [Branco 2008]; (-)-alpha-pinene + [reduced NADPH-hemoprotein reductase] + O2 mutant A74G/F87V/L188Q; products: myrtenol + [oxidized NADPH-hemoprotein reductase] + H2O mutant A74G/F87V/L188Q, 70% pinene oxide, 20% verbenol, 10% myrtenol [Branco 2008]; (-)-alpha-pinene + [reduced NADPH-hemoprotein reductase] + O2 mutant A74G/F87G/L188Q; products: pinene oxide + [oxidized NADPH-hemoprotein reductase] + H2O mutant A74G/F87V/L188Q, 13% pinene oxide, 77% verbenol, 10% myrtenol [Branco 2008]; (-)-alpha-pinene + [reduced NADPH-hemoprotein reductase] + O2 mutant A74G/F87V/L188Q; products: pinene oxide + [oxidized NADPH-hemoprotein reductase] + H2O mutant A74G/F87V/L188Q, 70% pinene oxide, 20% verbenol, 10% myrtenol [Branco 2008]; (-)-alpha-pinene + [reduced NADPH-hemoprotein reductase] + O2 mutant A74G/L188Q; products: pinene oxide + [oxidized NADPH-hemoprotein reductase] + H2O mutant A74G/L188Q, 85% pinene oxide, 15% verbenol [Branco 2008]; (-)-alpha-pinene + [reduced NADPH-hemoprotein reductase] + O2 mutant A74G/F87G/L188Q; products: verbenol + [oxidized NADPH-hemoprotein reductase] + H2O mutant A74G/F87G/L188Q, 13% pinene oxide, 77% verbenol, 10% myrtenol [Branco 2008]
Substrates and products in Priestia megaterium: (-)-alpha-pinene + [reduced NADPH-hemoprotein reductase] + O2 mutant A74G/F87V/L188Q; products: verbenol + [oxidized NADPH-hemoprotein reductase] + H2O mutant A74G/F87V/L188Q, 70% pinene oxide, 20% verbenol, 10% myrtenol [Branco 2008]; (-)-alpha-pinene + [reduced NADPH-hemoprotein reductase] + O2 mutant A74G/L188Q; products: verbenol + [oxidized NADPH-hemoprotein reductase] + H2O mutant A74G/L188Q, 85% pinene oxide, 15% verbenol [Branco 2008]; (-)-beta-pinene + [reduced NADPH-hemoprotein reductase] + O2 mutant A74G/F87G/L188Q; products: myrtanal + [oxidized NADPH-hemoprotein reductase] + H2O mutant A74G/F87G/L188Q, 40% pino-carveol, 60% myrtanal [Branco 2008]; (-)-beta-pinene + [reduced NADPH-hemoprotein reductase] + O2 mutant A74G/F87V/L188Q; products: myrtanal + [oxidized NADPH-hemoprotein reductase] + H2O mutant A74G/F87V/L188Q, 68% pino-carveol, 32% myrtanal [Branco 2008]; (-)-beta-pinene + [reduced NADPH-hemoprotein reductase] + O2 mutant A74G/F87G/L188Q; products: pino-carveol + [oxidized NADPH-hemoprotein reductase] + H2O mutant A74G/F87G/L188Q, 40% pino-carveol, 60% myrtanal [Branco 2008]; (-)-beta-pinene + [reduced NADPH-hemoprotein reductase] + O2 mutant A74G/F87V/L188Q; products: pino-carveol + [oxidized NADPH-hemoprotein reductase] + H2O mutant A74G/F87V/L188Q, 68% pino-carveol, 32% myrtanal [Branco 2008]; wild type CYP102A1 has no oxidizing activity toward (–)-alpha- and (–)-beta-pinene; products: (not stated) [Branco 2008]; 3,7-dimethyl-1-octanol + [reduced NADPH-hemoprotein reductase] + O2 -> 6-hydroxy-3,7-dimethyl-1-octanol + [oxidized NADPH-hemoprotein reductase] + H2O [Chen 2010]; farnesol + [reduced NADPH-hemoprotein reductase] + O2 -> ? (CYP102A1 oxidizes farnesol to three products (2,3-epoxyfarnesol, 10,11-epoxyfarnesol, and 9-hydroxyfarnesol), whereas CYP4C7 produces 12-hydroxyfarnesol as the major product. Chimeric proteins C(78-82,F87L) and C(78-82,F87L,328-330) show the most complete change in substrate selectivity from fatty acids to farnesol, and both retain superior enzyme activity with respect to CYP102A1 approximately 5times and approximately 2times greater, respectively. C(78-82,F87L,328-330) produces 12-hydroxyfarnesol as the major metabolite, as does CYP4C7) [Chen 2010]; geraniol + [reduced NADPH-hemoprotein reductase] + O2 -> 8-hydroxygeraniol + 10-hydroxygeraniol + [oxidized NADPH-hemoprotein reductase] + H2O [Chen 2010]; lauric acid + [reduced NADPH-hemoprotein reductase] + O2 -> ? (products of hydroxylation by wild-type CYP102A1 are 11-OH, 10-OH, 9-OH, 8-OH, 7-OH, and 6-OH, corresponding to omega-1 to omega-6 hydroxylation) [Chen 2010]
Substrates and products in Priestia megaterium: methyl 10,11-epoxyfarnesoate + [reduced NADPH-hemoprotein reductase] + O2 -> ? (the major product of C(78-82,F87L,328-330) during 10,11-epoxymethylfarnesoate oxidation is determined to be the 12-hydroxy isomer) [Chen 2010]; methyl farnesoate + O2 + NADPH -> ? (the major product of C(78-82,F87L,328-330) during methylfarnesoate oxidation is determined to be the 12-hydroxy isomer) [Chen 2010]; palmitic acid + [reduced NADPH-hemoprotein reductase] + O2 -> ? (products of hydroxylation by wild-type CYP102A1 are 15-OH, 14-OH, 13-OH, 12-OH, 11-OH, and 10-OH, corresponding to omega-1 to omega-6 hydroxylation, with omega-1 to omega-3 being the major products in both cases) [Chen 2010]; 1-indanone + [reduced NADPH-hemoprotein reductase] + O2 -> (S)-3-hydroxy-1-indanone + [oxidized NADPH-hemoprotein reductase] + H2O [Roiban 2014]; 1-tetralone + [reduced NADPH-hemoprotein reductase] + O2 -> (S)-4-hydroxy-1-tetralone + [oxidized NADPH-hemoprotein reductase] + H2O [Roiban 2014]; 6-methoxy-1-tetralone + [reduced NADPH-hemoprotein reductase] + O2 -> (S)-4-hydroxy-6-methoxy-1-tetralone + [oxidized NADPH-hemoprotein reductase] + H2O [Roiban 2014]; 7-methoxy-1-tetralone + [reduced NADPH-hemoprotein reductase] + O2 -> (S)-4-hydroxy-7-methoxy-1-tetralone + [oxidized NADPH-hemoprotein reductase] + H2O [Roiban 2014]; p-xylene + O2 + [reduced NADPH-hemoprotein reductase] -> 2,5-dimethylphenol + H2O + [oxidized NADPH-hemoprotein reductase] [Tosstorff 2014]
Cofactors in Priestia megaterium: cytochrome c [Eiben 2006]; FAD (bound, binding structure, overview) [Eiben 2006]; FMN (bound, binding structure, overview) [Eiben 2006]; engineered CYP102A1 heme domain which utilizes H2O2 as electron donor instead of NADPH [Eiben 2006]; residues S965, R966 and Y974 are important in the Rossman fold-like binding motif for the cofactor binding and discrimination, overview [Eiben 2006]; NAD(P)H [Eiben 2006]; NADPH [Chen 2010, Roiban 2014]
Metals and ions in Priestia megaterium: Fe2+ (in a catalytic cytochrome P450 ferric heme center) [Roccatano 2006]; Fe2+ (a heme-containing P450 monooxygenase) [Eiben 2006]
Inhibitors (-) in Priestia megaterium: H2O2 (at high concentrations) [Eiben 2006]
KM in Priestia megaterium: Km-values of wild-type and mutant enzyme for different fatty acids and alkyl trimethylammonium compounds [Oliver 1997]; 0.002 mM for NADPH (mutants A74G/F87V/L188Q/W1046A and A74G/F87V/L188Q/W1046S) [Eiben 2006]; 0.0025 mM for NADPH (mutant A74G/F87V/L188Q) [Eiben 2006]; 0.004 mM for NADH (mutant A74G/F87V/L188Q/S965D) [Eiben 2006]; 0.004 mM for NADH (mutant enzyme A74G/F87V/L188Q/W1046A/S965D, pH and temperature not specified in the publication) [Eiben 2006]; 0.01 mM for NADH (mutant A74G/F87V/L188Q/W1046S) [Eiben 2006]; 0.01 mM for NADH (mutant enzyme A74G/F87V/L188Q/W1046S, pH and temperature not specified in the publication) [Eiben 2006]; 0.02 mM for NADPH (mutant A74G/F87V/L188Q/S965D) [Eiben 2006]; 0.02 mM for NADH (mutant A74G/F87V/L188Q/W1046A) [Eiben 2006]; 0.02 mM for NADH (mutant enzyme A74G/F87V/L188Q/W1046A, pH and temperature not specified in the publication) [Eiben 2006]; 0.05 mM for NADPH (mutant A74G/F87V/L188Q/R966M) [Eiben 2006]; 0.13 mM for NADPH (mutant A74G/F87V/L188Q/R966D) [Eiben 2006]; 0.33 mM for NADH (mutant A74G/F87V/L188Q/R966D) [Eiben 2006]; 0.33 mM for NADH (mutant enzyme A74G/F87V/L188Q/R966D, pH and temperature not specified in the publication) [Eiben 2006]; 0.54 mM for NADH (mutant A74G/F87V/L188Q/R966M) [Eiben 2006]; 0.54 mM for NADH (mutant enzyme A74G/F87V/L188Q/R966M, pH and temperature not specified in the publication) [Eiben 2006]; 1.43 mM for NADH (mutant A74G/F87V/L188Q) [Eiben 2006]; 1.43 mM for NADH (mutant enzyme A74G/F87V/L188Q, pH and temperature not specified in the publication) [Eiben 2006]

References:
[Oliver 1997] Oliver, C.F.; Modi, S.; Primrose, W.U.; Lian, L.Y.; Roberts, G.C.K. Engineering the substrate specificity of Bacillus megaterium cytochrome P-450 BM3: hydroxylation of alkyl trimethylammonium compounds (1997), Biochem. J., 327, 537-544.
[Sevrioukova 1999] Sevrioukova, I.F.; Li, H.; Zhang, H.; Peterson, J.A.; Poulos, T.L. Structure of a cytochrome P450-redox partner electron-transfer complex (1999), Proc. Natl. Acad. Sci. USA, 96, 1863-1868.
[Hirose 2005] Hirose, S.; Kawahigashi, H.; Ozawa, K.; Shiota, N.; Inui, H.; Ohkawa, H.; Ohkawa, Y. Transgenic rice containing human CYP2B6 detoxifies various classes of herbicides (2005), J. Agric. Food Chem., 53, 3461-3467.
[Johnson 2005] Johnson, E.F.; Stout, C.D. Structural diversity of human xenobiotic-metabolizing cytochrome P450 monooxygenases (2005), Biochem. Biophys. Res. Commun., 338, 331-336.
[Cashman 2005] Cashman, J.R. Some distinctions between flavin-containing and cytochrome P450 monooxygenases (2005), Biochem. Biophys. Res. Commun., 338, 599-604.
[Roccatano 2006] Roccatano, D.; Wong, T.S.; Schwaneberg, U.; Zacharias, M. Toward understanding the inactivation mechanism of monooxygenase P450 BM-3 by organic cosolvents: a molecular dynamics simulation study (2006), Biopolymers, 83, 467-476.
[Gorinova 2005] Gorinova, N.; Nedkovska, M.; Atanassov, A. Cytochrome P450 monooxygenase as a tool for metabolizing of herbicides in plants (2005), Biotechnol. Biotechnol. Equip., 19, 105-115.
[Eiben 2006] Eiben, S.; Kaysser, L.; Maurer, S.; Kuehnel, K.; Urlacher, V.B.; Schmid, R.D. Preparative use of isolated CYP102 monooxygenases - a critical appraisal (2006), J. Biotechnol., 124, 662-669.
[Ito 2006] Ito, O.; Nakamura, Y.; Tan, L.; Ishizuka, T.; Sasaki, Y.; Minami, N.; Kanazawa, M.; Ito, S.; Sasano, H.; Kohzuki, M. Expression of cytochrome P-450 4 enzymes in the kidney and liver: regulation by PPAR and species-difference between rat and human (2006), Mol. Cell. Biochem., 284, 141-148.
[Kranendonk 2008] Kranendonk, M.; Marohnic, C.C.; Panda, S.P.; Duarte, M.P.; Oliveira, J.S.; Masters, B.S.; Rueff, J. Impairment of human CYP1A2-mediated xenobiotic metabolism by Antley-Bixler syndrome variants of cytochrome P450 oxidoreductase (2008), Arch. Biochem. Biophys., 475, 93-99.
[Panicco 2008] Panicco, P.; Astuti, Y.; Fantuzzi, A.; Durrant, J.R.; Gilardi, G. P450 versus P420: Correlation between Cyclic Voltammetry and Visible Absorption Spectroscopy of the Immobilized Heme Domain of Cytochrome P450 BM3 (2008), J. Phys. Chem. B, 112, 14063.
[Branco 2008] Branco, R.J.; Seifert, A.; Budde, M.; Urlacher, V.B.; Ramos, M.J.; Pleiss, J. Anchoring effects in a wide binding pocket: The molecular basis of regioselectivity in engineered cytochrome P450 monooxygenase from B. megaterium (2008), Proteins, 73, 597-607.
[Pachecka 2008] Pachecka, J.; Tomaszewski, P.; Kubiak-Tomaszewska, G. Cytochrome P450 polymorphism--molecular, metabolic and pharmacogenetic aspects. I. Mechanisms of activity of cytochrome P450 monooxygenases (2008), Acta Pol. Pharm., 65, 303-306.
[Pekthong 2009] Pekthong, D.; Blanchard, N.; Abadie, C.; Bonet, A.; Heyd, B.; Mantion, G.; Berthelot, A.; Richert, L.; Martin, H. Effects of Andrographis paniculata extract and Andrographolide on hepatic cytochrome P450 mRNA expression and monooxygenase activities after in vivo administration to rats and in vitro in rat and human hepatocyte cultures (2009), Chem. Biol. Interact., 179, 247-255.
[Liu 2010a] Liu, Y.; Glatt, H. Human cytochrome P450 2E1 and sulfotransferase 1A1 coexpressed in Chinese hamster V79 cells enhance spontaneous mutagenesis (2010), Environ. Mol. Mutagen., 51, 23-30.
[Wright 2009] Wright, A.T.; Song, J.D.; Cravatt, B.F. A suite of activity-based probes for human cytochrome P450 enzymes (2009), J. Am. Chem. Soc., 131, 10692-10700.
[Chen 2010] Chen, C.K.; Berry, R.E.; Shokhireva, T.K.; Murataliev, M.B.; Zhang, H.; Walker, F.A. Scanning chimeragenesis: the approach used to change the substrate selectivity of fatty acid monooxygenase CYP102A1 to that of terpene omega-hydroxylase CYP4C7 (2010), J. Biol. Inorg. Chem., 15, 159-174.
[Tam 2009] Tam, T.W.; Liu, R.; Arnason, J.T.; Krantis, A.; Staines, W.A.; Haddad, P.S.; Foster, B.C. Actions of ethnobotanically selected Cree anti-diabetic plants on human cytochrome P450 isoforms and flavin-containing monooxygenase 3 (2009), J. Ethnopharmacol., 126, 119-126.
[Diczfalusy 2008] Diczfalusy, U.; Miura, J.; Roh, H.K.; Mirghani, R.A.; Sayi, J.; Larsson, H.; Bodin, K.G.; Allqvist, A.; Jande, M.; Kim, J.W.; Aklillu, E.; Gustafsson, L.L.; Bertilsson, L. 4Beta-hydroxycholesterol is a new endogenous CYP3A marker: relationship to CYP3A5 genotype, quinine 3-hydroxylation and sex in Koreans, Swedes and Tanzanians (2008), Pharmacogenet. Genomics, 18, 201-208.
[Leoni 2008] Leoni, C.; Buratti, F.M.; Testai, E. The participation of human hepatic P450 isoforms, flavin-containing monooxygenases and aldehyde oxidase in the biotransformation of the insecticide fenthion (2008), Toxicol. Appl. Pharmacol., 233, 343-352.
[Beedanagari 2009] Beedanagari, S.R.; Bebenek, I.; Bui, P.; Hankinson, O. Resveratrol inhibits dioxin-induced expression of human CYP1A1 and CYP1B1 by inhibiting recruitment of the aryl hydrocarbon receptor complex and RNA polymerase II to the regulatory regions of the corresponding genes (2009), Toxicol. Sci., 110, 61-67.
[Nayeem 2010] Nayeem, M.A.; Zeldin, D.C.; Boegehold, M.A.; Morisseau, C.; Marowsky, A.; Ponnoth, D.S.; Roush, K.P.; Falck, J.R. Modulation by salt intake of the vascular response mediated through adenosine A(2A) receptor: role of CYP epoxygenase and soluble epoxide hydrolase (2010), Am. J. Physiol. Regul. Integr. Comp. Physiol., 299, R325-R333.
[Flueck 2010] Flueck, C.E.; Mullis, P.E.; Pandey, A.V. Reduction in hepatic drug metabolizing CYP3A4 activities caused by P450 oxidoreductase mutations identified in patients with disordered steroid metabolism (2010), Biochem. Biophys. Res. Commun., 401, 149-153.
[Platt 2010] Platt, K.L.; Edenharder, R.; Aderhold, S.; Muckel, E.; Glatt, H. Fruits and vegetables protect against the genotoxicity of heterocyclic aromatic amines activated by human xenobiotic-metabolizing enzymes expressed in immortal mammalian cells (2010), Mutat. Res., 703, 90-98.
[Kobayashi 2000] Kobayashi, K.; Yamamoto, T.; Taguchi, M.; Chiba, K. High-performance liquid chromatography determination of N- and O-demethylase activities of chemicals in human liver microsomes: application of postcolumn fluorescence derivatization using Nash reagent (2000), Anal. Biochem., 284, 342-347.
[Roiban 2014] Roiban, G.; Agudo, R.; Ilie, A.; Lonsdale, R.; Reetz, M. CH-activating oxidative hydroxylation of 1-tetralones and related compounds with high regio- and stereoselectivity (2014), Chem. Commun. (Camb.), 50, 14310-14313 .
[Kolrep 2016] Kolrep, F.; Hessel, S.; These, A.; Ehlers, A.; Rein, K.; Lampen, A. Differences in metabolism of the marine biotoxin okadaic acid by human and rat cytochrome P450 monooxygenases (2016), Arch. Toxicol., 90, 2025-2036 .
[Wriessnegger 2016] Wriessnegger, T.; Moser, S.; Emmerstorfer-Augustin, A.; Leitner, E.; Mueller, M.; Kaluzna, I.; Schuermann, M.; Mink, D.; Pichler, H. Enhancing cytochrome P450-mediated conversions in P. pastoris through RAD52 over-expression and optimizing the cultivation conditions (2016), Fungal Genet. Biol., 89, 114-125 .
[Tosstorff 2014] Tosstorff, A.; Dennig, A.; Ruff, A.; Schwaneberg, U.; Sieber, V.; Mangold, K.; Schrader, J.; Holtmann, D. Mediated electron transfer with monooxygenases - Insight in interactions between reduced mediators and the co-substrate oxygen (2014), J. Mol. Catal. B, 108, 51-58 .
[Hasegawa 2017] Hasegawa, E.; Inafuku, S.; Mulki, L.; Okunuki, Y.; Yanai, R.; Smith, K.; Kim, C.; Klokman, G.; Bielenberg, D.; Puli, N.; Falck, J.; Husain, D.; Miller, J.; Edin, M.; Zeldin, D.; Lee, K.; Hammock, B.; Schunck, W.; Connor, K. Cytochrome P450 monooxygenase lipid metabolites are significant second messengers in the resolution of choroidal neovascularization (2017), Proc. Natl. Acad. Sci. USA, 114, E7545-E7553 .
[Lavado 2014] Lavado, R.; Li, J.; Rimoldi, J.; Schlenk, D. Evaluation of the stereoselective biotransformation of permethrin in human liver microsomes Contributions of cytochrome P450 monooxygenases to the formation of estrogenic metabolites (2014), Toxicol. Lett., 226, 192-197 .
[Connick 2021] Connick, J.P.; Reed, J.R.; Cawley, C.F.; Backes, W.L. Heteromeric complex formation between human cytochrome P450 CYP1A1 and heme oxygenase-1 (2021), Biochem. J., 478, 377-388 .
[Valikhani 2018] Valikhani, D.; Bolivar, J.; Dennig, A.; Nidetzky, B. A tailor-made, self-sufficient and recyclable monooxygenase catalyst based on coimmobilized cytochrome P450 BM3 and glucose dehydrogenase (2018), Biotechnol. Bioeng., 115, 2416-2425 .
[Nair 2021] Nair, P.C.; Gillani, T.B.; Rawling, T.; Murray, M. Differential inhibition of human CYP2C8 and molecular docking interactions elicited by sorafenib and its major N-oxide metabolite (2021), Chem. Biol. Interact., 338, 109401 .
[Tang 2021] Tang, L.W.T.; Teng, J.W.; Koh, S.K.; Zhou, L.; Go, M.L.; Chan, E.C.Y. Mechanism-based inactivation of cytochrome P450 3A4 and 3A5 by the fibroblast growth factor receptor inhibitor erdafitinib (2021), Chem. Res. Toxicol., 34, 1800-1813 .
[Mukherjee 2021] Mukherjee, G.; Nandekar, P.P.; Wade, R.C. An electron transfer competent structural ensemble of membrane-bound cytochrome P450 1A1 and cytochrome P450 oxidoreductase (2021), Commun. Biol., 4, 55 .